# autoinducer 2-binding periplasmic protein LuxP
KEGG ortholog K10910
Symbol: luxP

Pathways
Two-component system (map02020)
Quorum sensing (map02024)
Biofilm formation - Vibrio cholerae (map05111)

Cross-references
COG: COG1879

References
Milton DL. Quorum sensing in vibrios: complexity for diversification. Int J Med Microbiol 296:61-71 (2006) PMID:16487746 [Vibrio]
Waters CM and Bassler BL. Quorum sensing: cell-to-cell communication in bacteria. Annu Rev Cell Dev Biol 21:319-46 (2005) PMID:16212498 [V.harvey]
Henke JM and Bassler BL. Three parallel quorum-sensing systems regulate gene expression in Vibrio harveyi. J Bacteriol 186:6902-14 (2004) PMID:15466044 [V.harveyi, V. cholerae]
Bassler BL et al. Cross-species induction of luminescence in the quorum-sensing bacterium Vibrio harveyi. J Bacteriol 179:4043-5 (1997) PMID:9190823
